long-chain-alcohol O-fatty-acyltransferase
Rhea reaction RHEA:38443

Enzyme classification: EC 2.3.1.75, long-chain-alcohol O-fatty-acyltransferase
Equation: a long chain fatty alcohol + a fatty acyl-CoA = a long-chain alcohol wax ester + CoA
Participants:
- a long chain fatty alcohol [long-chain fatty alcohol]: CHEBI:17135; formula HOR, charge 0; SMILES *O
- a fatty acyl-CoA [fatty acyl-CoA(4−)]: CHEBI:77636; formula C22H31N7O17P3SR, charge -4; SMILES *C(=O)SCCNC(=O)CCNC(=O)[C@H](O)C(C)(C)COP(=O)([O-])OP(=O)([O-])OC[C@H]1O[C@@H](n2cnc3c(N)ncnc32)[C@H](O)[C@@H]1OP(=O)([O-])[O-]
- a long-chain alcohol wax ester [long-chain alcohol wax ester]: CHEBI:235323; formula CO2R2, charge 0; SMILES *OC(*)=O
- CoA [coenzyme A(4−)]: CHEBI:57287; formula C21H32N7O16P3S, charge -4; SMILES CC(C)(COP(=O)([O-])OP(=O)([O-])OC[C@H]1O[C@@H](n2cnc3c(N)ncnc32)[C@H](O)[C@@H]1OP(=O)([O-])[O-])[C@@H](O)C(=O)NCCC(=O)NCCS
Reaction SMILES (left to right): *O.*C(=O)SCCNC(=O)CCNC(=O)[C@H](O)C(C)(C)COP(=O)([O-])OP(=O)([O-])OC[C@H]1O[C@@H](N2C=NC3=C2N=CN=C3N)[C@H](O)[C@@H]1OP(=O)([O-])[O-]>>*OC(*)=O.CC(C)(COP(=O)([O-])OP(=O)([O-])OC[C@H]1O[C@@H](N2C=NC3=C2N=CN=C3N)[C@H](O)[C@@H]1OP(=O)([O-])[O-])[C@@H](O)C(=O)NCCC(=O)NCCS
Status: approved, chemically balanced.
Gene Ontology function: GO:0047196 long-chain-alcohol O-fatty-acyltransferase activity
Cross-references: MetaCyc RXNQT-4193; KEGG R01999
Comment: Published in: Wu XY, Moreau RA, Stumpf PK "Studies of biosynthesis of waxes by developing jojoba seed: III. Biosynthesis of wax esters from Acyl-CoA and long chain alcohols." Lipids 16(12);897-902; 1981. DOI:10.1007/BF02534995
Specific form of: a fatty alcohol + a fatty acyl-CoA = a wax ester + CoA (RHEA:85959)
General form of 14 reaction(s):
- hexadecan-1-ol + hexadecanoyl-CoA = hexadecyl hexadecanoate + CoA (RHEA:38167)
- hexadecane-1,2-diol + hexadecanoyl-CoA = 2-hydroxyhexadecyl hexadecanoate + CoA (RHEA:38171)
- hexadecan-1-ol + (9Z)-octadecenoyl-CoA = hexadecyl (9Z)-octadecenoate + CoA (RHEA:38227)
- (9Z)-hexadecen-1-ol + (9Z)-octadecenoyl-CoA = 1-O-(9Z)-hexadecenyl (9Z)-octadecenoate + CoA (RHEA:38231)
- octadecan-1-ol + (9Z)-octadecenoyl-CoA = octadecyl (9Z)-octadecenoate + CoA (RHEA:38235)
- (9Z)-octadecen-1-ol + (9Z)-octadecenoyl-CoA = 1-O-(9Z)-octadecenyl (9Z)-octadecenoate + CoA (RHEA:38239)
- eicosan-1-ol + (9Z)-octadecenoyl-CoA = 1-O-eicosanyl (9Z)-octadecenoate + CoA (RHEA:38243)
- hexadecan-1-ol + (9Z)-hexadecenoyl-CoA = hexadecyl (9Z)-hexadecenoate + CoA (RHEA:38247)
- hexadecan-1-ol + octadecanoyl-CoA = hexadecyl octadecanoate + CoA (RHEA:38251)
- tetradecan-1-ol + tetradecanoyl-CoA = tetradecyl tetradecanoate + CoA (RHEA:55288)
- docosan-1-ol + (9Z)-octadecenoyl-CoA = 1-O-docosyl (9Z)-octadecenoate + CoA (RHEA:81783)
- 16-methylheptadecan-1-ol + (9Z)-octadecenoyl-CoA = 1-O-16-methylheptadecyl (9Z)-octadecenoate + CoA (RHEA:81803)
- 18-methylnonadecan-1-ol + (9Z)-octadecenoyl-CoA = 1-O-18-methylnonadecyl (9Z)-octadecenoate + CoA (RHEA:81807)
- 20-methylheneicosan-1-ol + (9Z)-octadecenoyl-CoA = 1-O-20-methylheneicosyl (9Z)-octadecenoate + CoA (RHEA:81811)

Enzymes curated in Swiss-Prot (30 proteins, 7 organisms):
- Acinetobacter baylyi (strain ATCC 33305 / BD413 / ADP1): atfA, O-acyltransferase WSD (Q8GGG1; experimental; PMID:12502715, PMID:15687201)
- Arabidopsis thaliana (Mouse-ear cress): WSD3, Wax ester synthase/diacylglycerol acyltransferase 3 (F4IU14; by similarity); At1g34490, Putative long-chain-alcohol O-fatty-acyltransferase 10 (Q3ED15); At1g34500, Probable long-chain-alcohol O-fatty-acyltransferase 9 (Q4PT07); WSD11, Wax ester synthase/diacylglycerol acyltransferase 11 (Q5KS41; by similarity); WSD1, Wax ester synthase/diacylglycerol acyltransferase 1 (Q93ZR6; experimental; PMID:18621978); WSD7, Wax ester synthase/diacylglycerol acyltransferase 7 (Q94CK0; experimental; PMID:30729606); WSD2, Wax ester synthase/diacylglycerol acyltransferase 2 (Q9C7H4; by similarity); WSD8, Wax ester synthase/diacylglycerol acyltransferase 8 (Q9FFE8; by similarity); At5g51420, Probable long-chain-alcohol O-fatty-acyltransferase 11 (Q9FGN1); AT1, Probable long-chain-alcohol O-fatty-acyltransferase 1 (Q9FJ72); AT2, Probable long-chain-alcohol O-fatty-acyltransferase 2 (Q9FJ73); AT3, Probable long-chain-alcohol O-fatty-acyltransferase 3 (Q9FJ74); AT4, Probable long-chain-alcohol O-fatty-acyltransferase 4 (Q9FJ75); AT5, Probable long-chain-alcohol O-fatty-acyltransferase 5 (Q9FJ76); AT6, Probable long-chain-alcohol O-fatty-acyltransferase 6 (Q9FJ77); AT7, Probable long-chain-alcohol O-fatty-acyltransferase 7 (Q9FJ78); WSD10, Wax ester synthase/diacylglycerol acyltransferase 10 (Q9FK04; by similarity); WSD9, Wax ester synthase/diacylglycerol acyltransferase 9 (Q9FK89; by similarity); At1g34520, Probable long-chain-alcohol O-fatty-acyltransferase 8 (Q9LNL1); WSD6, Wax ester synthase/diacylglycerol acyltransferase 6 (Q9M3B1; experimental; PMID:30729606); WSD5, Wax ester synthase/diacylglycerol acyltransferase 5 (Q9M3B2; by similarity); WSD4, Wax ester synthase/diacylglycerol acyltransferase 4 (Q9M3B3; by similarity)
- Homo sapiens (Human): AWAT1, Acyl-CoA wax alcohol acyltransferase 1 (Q58HT5; physiological direction left-to-right; experimental; PMID:15671038); AWAT2, Acyl-CoA wax alcohol acyltransferase 2 (Q6E213; physiological direction left-to-right; experimental; PMID:15220349, PMID:15671038, PMID:16106050, PMID:28420705)
- Mus musculus (Mouse): Awat1, Acyl-CoA wax alcohol acyltransferase 1 (A2ADU9; physiological direction left-to-right; by similarity); Awat2, Acyl-CoA wax alcohol acyltransferase 2 (Q6E1M8; physiological direction left-to-right; experimental; PMID:15220349, PMID:28096191)
- Mycobacterium tuberculosis (strain ATCC 25618 / H37Rv): tgs2, Probable diacyglycerol O-acyltransferase tgs2 (P9WKC7; experimental; PMID:15262939)
- Simmondsia chinensis (Jojoba) (Buxus chinensis): Long-chain-alcohol O-fatty-acyltransferase (Q9XGY6; experimental; PMID:10712527)
- Mycobacterium tuberculosis (strain CDC 1551 / Oshkosh): tgs2, Probable diacyglycerol O-acyltransferase tgs2 (P9WKC6; by similarity)

Literature: PMID:15220349, PMID:15262939, PMID:30729606, PMID:10712527, PMID:28420705, PMID:16106050, PMID:15671038, PMID:28096191, PMID:18621978
